Pathway figure: Visible model is an excerpt of the KEGG (Kyoto Encyclopedia of Genes and Genomes) FoxO signaling pathway in humans as appears after importing in bStyle
Paper: Graphical Modeling Meets Systems Pharmacology. Rosario Lombardo, et al. Gene Regul Syst Bio. 2017;11:1177625017691937. PMC5398309, F2
Candidate Homo sapiens genes, from OCR of the figure and alias matching: SMAD4, SMAD3, MST1, NLK, SKP2, MDM2, PTEN, IGF1R, IGF1, INS, INSR, PRMT1, STAT3, CDK2

Caption: The visible model is an excerpt of the KEGG (Kyoto Encyclopedia of Genes and Genomes) FoxO signaling pathway in humans as appears after importing in bStyle. The 2 screenshots show the parameterizations for 2 different selected objects that bStyle highlights with an orange border. (A) Transforming growth factor receptor (TGF-βR) on the cytomembrane is selected and the toolbar presents its configurable details. New subclassification user interface levels are available from the toolbar to fulfill user’s need for fine-grained properties. In this case, the click sequence of the user was “Modifications” in toolbar, “Modification” in the selection list, and then “Phosphorylation” from a complete list of possible covalent protein modification statuses. (B) The TGF-β signaling pathway, that KEGG simplifies to a horizontal cascade arrow, is presented accordingly in the model and in its counterpart toolbar representation, showing the intervention of SMAD4 to result in SMAD3.
